# mt-mRNA modifications

Organism: Mus musculus
Source: MitoCarta3.0 (Rath et al. 2021, PMID:33174596)

Members (4):
- Angel2 (angel homolog 2): (matrix)
- Mtpap (mitochondrial poly(A) polymerase): (matrix)
- Myg1 (melanocyte proliferating gene 1): (matrix)
- Pde12 (phosphodiesterase 12): (matrix)

Parent terms: is a mtRNA metabolism
